Kynurenine pathway in Coronavirus disease (COVID‐19): Potential role in prognosis
Kynurenine pathway in Coronavirus disease (COVID‐19): Potential role in prognosis. Murat Cihan, et al. J Clin Lab Anal. 2022 Mar;36(3):e24257. PMC8906035, F1

Metabolites in the KYN pathway and its possible relationship with COVID‐19

Automatic matches of the figure's words to Homo sapiens gene names (unchecked): IDO1, IDO2, IL2, IL6, IFNG
